Isocitrate dehydrogenase [NADP] (icd, PA2623); also called IDH, IDP, NADP(+)-specific ICDH, Oxalosuccinate decarboxylase

Organism: Pseudomonas aeruginosa PAO1
General function: Involved in magnesium ion binding
Specific function: Isocitrate + NADP(+) = 2-oxoglutarate + CO(2) + NADPH

Pathways
Citrate cycle (TCA cycle) (pae00020); Glutathione metabolism (pae00480); Metabolic pathways (pae01100); Microbial metabolism in diverse environments (pae01120); Reductive carboxylate cycle (CO2 fixation) (pae00720)

Metabolites
alpha-Ketoglutarate; Carbon dioxide; D-threo-Isocitric acid; Hydrogen ion; Isocitric acid; NADP; NADPH; Oxalosuccinic acid; Oxoglutaric acid

Gene Ontology
Function: binding; catalytic activity; cation binding; ion binding; isocitrate dehydrogenase (NADP+) activity; isocitrate dehydrogenase activity; magnesium ion binding; metal ion binding; NAD or NADH binding; nucleotide binding; oxidoreductase activity; oxidoreductase activity, acting on CH-OH group of donors; oxidoreductase activity, acting on the CH-OH group of donors, NAD or NADP as acceptor
Process: acetyl-CoA catabolic process; acetyl-CoA metabolic process; cellular metabolic process; coenzyme metabolic process; cofactor metabolic process; metabolic process; oxidation reduction; tricarboxylic acid cycle